Organism: Pseudomonas aeruginosa PAO1
Location: Cytoplasmic
General function: regulation of transcription, DNA-templated
Specific function: transcription factor binding, ATP binding

Gene Ontology
Function: transcription factor binding; ATP binding
Process: regulation of transcription, DNA-templated

Protein: probable transcriptional regulator (PA3932)